Regulon: PrpR regulon
Species: Shewanella putrefaciens CN-32
Database: RegPrecise 3
Biological process: Methylcitrate utilization
Effector: 2-methylcitrate
Regulator family: GntR/Others
Regulator locus tag: Sputcn32_3643
Regulog: PrpR - Shewanellaceae
Regulator type: Transcription factor
Regulation mode: repressor
Size: 5 genes in 1 operons
Method: comparative genomics reconstruction; positions are relative to the first gene's start codon

Regulated operons:
- prpR-prpB-prpC-acnD-prpF. Sites: ATTGTTGACAAT at -204 (score 5.2); ATTGTTGACAAT at -73 (score 5.2); ATTGTCGACAAT at -34 (score 5.9). Genes: prpR (Sputcn32_3643): Propionate catabolism operon transcriptional regulator of GntR family; prpB (Sputcn32_3644): Methylisocitrate lyase (EC 4.1.3.30); prpC (Sputcn32_3645): 2-methylcitrate synthase (EC 2.3.3.5); acnD (Sputcn32_3646): Aconitate hydratase, predicted 2-methylcitrate dehydratase FeS dependent (EC 4.2.1.79); prpF (Sputcn32_3647): Aconitase accessory protein PrpF.
